Cdsn (MGI:MGI:3505689)
Organism: Mus musculus
Type: Gene Ontology causal activity model

Other statements:
- Cdsn (located in desmosome) [sequence orthology: GO_REF:0000008]